long-chain acyl-CoA:long-chain-alcohol O-acyltransferase
KEGG reaction R13459

[Equation]
Long-chain acyl-CoA + Long-chain alcohol <=> CoA + Wax ester

[Compounds]
* CoA (C00010, C21H36N7O16P3S)
* Long-chain alcohol (C00339, CH3OR)
* Wax ester (C01629)
* Long-chain acyl-CoA (C02843, C23H38N7O17P3S(CH2)2n)

[Pathways]
* Cutin, suberine and wax biosynthesis (map00073)
* Biosynthesis of secondary metabolites (map01110)

[Enzymes]
* long-chain-alcohol O-fatty-acyltransferase (EC 2.3.1.75)

[Orthologs]
* wax synthase / diacylglycerol O-acyltransferase (tgs, wax-dgat, K00635)
* wax-ester synthase / diacylglycerol O-acyltransferase (WSD1, K15406): Arabidopsis AT1G72110, AT2G38995, AT3G49190, AT3G49200, AT3G49210, AT5G12420, AT5G16350, AT5G22490, WSD1, AT5G53380, FOP1
* long-chain-alcohol O-fatty-acyltransferase (K28799): Arabidopsis AT1G34490, AT1G34500, AT1G34520, AT5G51420, AT5G55320, AT5G55330, AT5G55340, AT5G55350, AT5G55360, AT5G55370, AT5G55380
